Caption: Conceptual framework showing the role of insulin resistance (IR) in breast cancer (BC) biology. IR has been related to various changes in different pathways in BC, such as the PI3K-AKT-mTOR pathway, the Ras-MAPK pathway, and the regulation of adipocytokines, which involves an increase in pro-inflammatory cytokines and the activation of hypoxia-inducible factors (HIFs). These changes have been related to increased cell proliferation, decreased apoptotic signals, and a favorable tumor microenvironment
Paper: Insulin resistance as a modifiable contributor to breast cancer: mechanisms, biomarkers, and therapeutic implications. Seyed Parsa Marouf, et al. Discov Oncol. 2026 Dec;17(NA). PMC13129038, F1
Pathway figure: Conceptual framework showing the role of insulin resistance (IR) in breast cancer (BC) biology
